Lipoprotein biosynthesis (diacylglyceryl transfer) in Rickettsia akari (strain Hartford)

Class: Protein modification

Member: Phosphatidylglycerol--prolipoprotein diacylglyceryl transferase, gene lgt (A1C_00395), UniProt A8GLY7, EC 2.5.1.145
  L-cysteinyl-[prolipoprotein] + a 1,2-diacyl-sn-glycero-3-phospho-(1'-sn-glycerol) = an S-1,2-diacyl-sn-glyceryl-L-cysteinyl-[prolipoprotein] + sn-glycerol 1-phosphate + H(+) [RHEA:56712]
  Location: Cell inner membrane; Multi-pass membrane protein
  Function: Catalyzes the transfer of the diacylglyceryl group from phosphatidylglycerol to the sulfhydryl group of the N-terminal cysteine of a prolipoprotein, the first step in the formation of mature lipoproteins.
  Evidence for the pathway: by sequence model
